Organism: Homo sapiens
Source: Almen2009, functional category of intercellular communication
Parent category: transporter

Members (5):
NIPA1, NIPA2, NIPAL1, NIPAL3, NIPAL4

Category: magnesium